Signaling by Amylin mediated by IAPP ligand activating CALCR receptor (Human)
Organism: Homo sapiens
Type: Gene Ontology causal activity model
Gene products: ADCY6, CALCR, GNAS, IAPP

Steps, upstream to downstream:
1. hormone activity, enabled by IAPP [sequence similarity: GO_REF:0000024]
   input: CALCR [PMID 35324283]
   occurs in: extracellular region [PMID 17374526]
   part of: amylin receptor signaling pathway [PMID 35324283]
   directly positively regulates (+) step 2 (CALCR amylin receptor activity) [direct assay: PMID 32296767]

2. amylin receptor activity, enabled by CALCR [direct assay: PMID 35324283]
   input: GNAS [PMID 35324283]
   occurs in: plasma membrane [PMID 7588285]
   part of: adenylate cyclase-activating G protein-coupled receptor signaling pathway (part of amylin receptor signaling pathway) [PMID 35324283]
   directly positively regulates (+) step 3 (GNAS G protein activity) [direct assay: PMID 37963465]

3. G protein activity, enabled by GNAS [direct assay: PMID 17110384]
   occurs in: cytoplasmic side of plasma membrane [PMID 12135370]
   part of: adenylate cyclase-activating G protein-coupled receptor signaling pathway [PMID 17110384]
   directly positively regulates (+) step 4 (ADCY6 adenylate cyclase activity) [direct assay: PMID 17110384]

4. adenylate cyclase activity, enabled by ADCY6 [direct assay: PMID 17916776, PMID 23842570]
   output: 3',5'-cyclic AMP [PMID 17916776, PMID 23842570]
   part of: adenylate cyclase-activating G protein-coupled receptor signaling pathway [PMID 17110384]